MNXR206372: reaction in the MetaNetX namespace

Reaction: 1-phosphatidyl-1D-myo-inositol 4-phosphate(3-) + H2O = 1-phosphatidyl-1D-myo-inositol(1-) + phosphate
Mass and charge balanced.
Compounds:
- 1-phosphatidyl-1D-myo-inositol 4-phosphate(3-) (MNXM1564052; vmhM:pail4p_hs), C11H15O16P2*2, charge -3, SMILES [*]C(=O)OC[C@H](COP(=O)([O-])O[C@H]1[C@H](O)[C@@H](O)[C@H](OP(=O)([O-])[O-])[C@@H](O)[C@H]1O)OC([*])=O
- H2O (WATER; mnx:WATER), H2O, charge 0, SMILES [H]O[H]
- 1-phosphatidyl-1D-myo-inositol(1-) (MNXM1564054; vmhM:pail_hs), C11H16O13P*2, charge -1, SMILES [*]C(=O)OC[C@H](COP(=O)([O-])O[C@@H]1[C@H](O)[C@H](O)[C@@H](O)[C@H](O)[C@H]1O)OC([*])=O
- phosphate (MNXM9; chebi:43474), HO4P, charge -2, SMILES [H]OP(=O)([O-])[O-]

The same reaction in each source database:
- VMH PI4PP: Water + 1-phosphatidyl-1D-myo-inositol 4-phosphate(3-) => hydrogenphosphate + 1-phosphatidyl-1D-myo-inositol(1-)
- VMH RE3272N: Water + 1-phosphatidyl-1D-myo-inositol 4-phosphate(3-) => 1-phosphatidyl-1D-myo-inositol(1-) + hydrogenphosphate
